Reaction: UDP (MNXM1102128) + 9-cis-retinoyl-beta-D-glucuronide (MNXM1137676) = UDP-alpha-D-glucuronate (MNXM1104890) + 9-cis-retinoate (MNXM1364383) + H(+) (MNXM1)
Mass and charge balanced.
Compounds:
- UDP (MNXM1102128; chebi:58223), C9H11N2O12P2, charge -3, SMILES O=C1C=CN([C@@H]2O[C@H](COP(=O)([O-])OP(=O)([O-])[O-])[C@@H](O)[C@H]2O)C(=O)N1
- 9-cis-retinoyl-beta-D-glucuronide (MNXM1137676; chebi:172945), C26H36O8, charge 0, SMILES CC1=C(/C=C/C(C)=C\C=C\C(C)=C\C(=O)O[C@@H]2O[C@H](C(=O)O)[C@@H](O)[C@H](O)[C@H]2O)C(C)(C)CCC1
- UDP-alpha-D-glucuronate (MNXM1104890; chebi:58052), C15H19N2O18P2, charge -3, SMILES O=C1C=CN([C@@H]2O[C@H](COP(=O)([O-])OP(=O)([O-])O[C@H]3O[C@H](C(=O)[O-])[C@@H](O)[C@H](O)[C@H]3O)[C@@H](O)[C@H]2O)C(=O)N1
- 9-cis-retinoate (MNXM1364383; chebi:78630), C20H27O2, charge -1, SMILES CC1=C(/C=C/C(C)=C\C=C\C(C)=C\C(=O)[O-])C(C)(C)CCC1
- H(+) (MNXM1; mnx:PROTON), H, charge 1, SMILES [H+]

The same reaction in each source database:
- BiGG: UDP C9H11N2O12P2 + 9-cis-retinoyl-beta-D-glucuronide = UDP-D-glucuronate + 9-cis-retinoate

Names: RE2150

Source identifiers: BiGG RE2150R
MetaNetX MNXR103627
